Ribosomal RNA large subunit methyltransferase M (gene RLMM, UniProt C7BKL0, HMDBP12079); also called 23S rRNA (cytidine2498-2'-O)-methyltransferase, 23S rRNA 2'-O-ribose methyltransferase RlmM

Organism: Photorhabdus asymbiotica subsp. asymbiotica ATCC 43949
EC: 2.1.1.186
Specific function: Catalyzes the 2'-O-methylation at nucleotide C2498 in 23S rRNA.
Domains: FtsJ (PF01728), RlmM_FDX (PF18125)

Associated metabolites:
2'-O-Methylcytidine

Gene Ontology:
Biological process: methylation; rRNA processing
Cellular component: cytoplasm
Molecular function: S-adenosylmethionine-dependent methyltransferase activity

References:
PMID 19583835